Protein synthesis, modification and degradation

Organism: Bacillus subtilis 168
Source: SubtiWiki functional category

Parent categories: Information processing

Sub-categories: Translation; Chaperones/ protein folding; Chaperone/ protein folding/ based on similarity; Protein modification; Protein secretion; Protein secretion/ based on similarity; Proteolysis
